# cannabigerolate:oxygen oxidoreductase (cyclizing, Delta9-tetrahydrocannabinolate-forming)
KEGG reaction R12101

Equation:
Cannabigerolate + Oxygen <=> Delta9-Tetrahydrocannabinolate + Hydrogen peroxide

Compounds:
- Oxygen (C00007, O2)
- Hydrogen peroxide (C00027, H2O2)
- Cannabigerolate (C20406, C22H32O4)
- Delta9-Tetrahydrocannabinolate (C21903, C22H30O4)

Pathways:
- Biosynthesis of various plant secondary metabolites (map00999)
- Metabolic pathways (map01100)
- Biosynthesis of secondary metabolites (map01110)

Modules:
- Cannabidiol biosynthesis, malonyl-CoA => cannabidiol/dronabinol (M00894)

Enzymes:
- tetrahydrocannabinolic acid synthase (EC 1.21.3.7)

Orthologs:
- tetrahydrocannabinolic acid synthase (THCAS, K20501)

Cross-references:
- RHEA: 34138
